Pathway: L-rhamnose metabolism
Organism: Listeria monocytogenes serovar 1/2a (strain ATCC BAA-679 / EGD-e)

Class: Carbohydrate metabolism

Member: L-rhamnose mutarotase, gene rhaM (lmo2846), UniProt Q8Y3I9, EC 5.1.3.32
  alpha-L-rhamnose = beta-L-rhamnose [RHEA:25584]
  Location: Cytoplasm
  Evidence for the pathway: by sequence model
